Regulatory network for p42.3 involvement in tumor cell apoptosis (red pathway indicates the maximally possible acting pathway)
Establishment of optimal regulatory network of colorectal cancer based on p42.3 protein. Yibin Hao, et al. Saudi J Biol Sci. 2017 Dec;24(8):1781-1786. PMC5851908, F1

Candidate Homo sapiens genes, from OCR of the figure and alias matching: S100A11, BAX, ROCK1, CIB1, TRAF2, PAK1, BAD, S100A4, S100B, S100A2
